# The Golgi pH Regulator (GPHR) Family (TC 1.A.38)

Transporter Classification Database family. Class 1: Channels/Pores; subclass 1.A: α-Type Channels. 5 transport systems.

1.A.38.1.1  The Golgi pH regulator, GPHR, of 455 aas and 9 TMSs in a 5 + 4 TMS arrangement.
  Example: GPHR of Cricetulus griseus (B2ZXD5) [Animals]
  Protein: GPHR (B2ZXD5) - Golgi pH regulator - Cricetulus griseus (Chinese hamster) (Cricetulus barabensis griseus) - 9 TMS - Cell membrane / Multi-pass membrane protein

1.A.38.1.2  Uncharacterized protein of 367 aas and 8 TMSs.
  Example: UP of Entamoeba histolytica
  Protein: C4LVA8 - Uncharacterized protein - Entamoeba histolytica - 8 TMS

1.A.38.1.3  The GPCR-type G protein, COLD1, of 455 aas and 9 TMSs in a 5 + 4 TMS arrangement. In cold tolerant cultivars (AC Q7X7S8) Met-187 is replaced by Lys-187. This polymorphism is associated with divergence in chilling tolerance of rice cultivars. COLD1 confers adaptation of japonica rice to chilling and originated from the Chinese wild populations of Oryza rufipogon (Ma et al. 2015). Overexpression of COLD1(jap) significantly enhances chilling tolerance, whereas rice lines with a deficiency or downregulation of COLD1(jap) are sensitive to cold. COLD1 encodes a regulator of G-protein signaling that localizes to the plasma membrane and endoplasmic reticulum (ER). It interacts with the G-protein α subunit to activate the Ca2+ channel for sensing low temperature and to accelerate G-protein GTPase activity (Ma et al. 2015).
  Example: COLD1 of Oryza sativa subsp. indica (Rice)
  Protein: COLD1 (A2XX57) - GPCR-type G protein COLD1 - Oryza sativa subsp. indica (Rice) - 9 TMS - Cell membrane / Multi-pass membrane protein

1.A.38.2.1  10 TMS homologue (826 aas)
  Example: 10 TMS homologue of Leishmania mexicana (E9AL43) [Euglenozoa]
  Protein: LMXM_07_0330 (E9AL43) - Putative uncharacterized protein - Leishmania mexicana (strain MHOM/GT/2001/U1103) - 10 TMS
  Pfam: PF12537

1.A.38.3.1  4-5 TMS homologue (398 aas)
  Example: 4-5 TMS homologue of Plasmodium yoelii (Q7RQA4) [Alveolata]
  Protein: Q7RQA4 - Putative uncharacterized protein PY01197 - Plasmodium yoelii yoelii - 5 TMS
  PMIDs: 12368865